Organism: Homo sapiens
Source: UniProt family, subfamily

Members (4):
- CHUK, IKBKB, IKBKE, TBK1

Category: I-kappa-B kinase